Regulon: HutC regulon
Species: Alteromonas macleodii 'Deep ecotype'
Database: RegPrecise 3
Biological process: Histidine utilization
Effector: cis-Urocanic acid
Regulator family: GntR/Others
Regulator locus tag: MADE_03128
Regulog: HutC - Alteromonadales
Regulator type: Transcription factor
Size: 5 genes in 2 operons
Method: comparative genomics reconstruction; positions are relative to the first gene's start codon

Regulated operons:
Operon hutI-hutG2
  Sites: ATACTTGTATATACAAGTAT at -101 (score 6.7); ATACAAGTATGCACAAGTAC at -91 (score 4.9)
  hutI (MADE_03129): Imidazolonepropionase (EC 3.5.2.7)
  hutG2 (MADE_03130): Formiminoglutamase (EC 3.5.3.8)
Operon hutC-hutU-hutH
  Sites: GTACTTGTGCATACTTGTAT at -89 (score 4.9); ATACTTGTATATACAAGTAT at -79 (score 6.7)
  hutC (MADE_03128): Histidine utilization repressor, GntR family
  hutU (MADE_03127): Urocanate hydratase (EC 4.2.1.49)
  hutH (MADE_03126): Histidine ammonia-lyase (EC 4.3.1.3)
